Possible Homo sapiens genes, matched automatically to the figure's text: SOAT1, STAT1, STAT2, STAT3, STAT4, STAT6, STAT5A, STAT5B, JAK1, JAK2, JAK3, TYK2, IFNA1, IFNK, IFNW1, IFNA2, IFNA4, IFNA5, IFNA6, IFNA7, IFNA8, IFNA10, IFNA13, IFNA14, IFNA16, IFNA17, IFNA21, IFNB1, SLC25A3, REG1A, PTPRU, CREBBP, EIF4E, OPN1LW, PAG1, PCBP4, EP300, SOCS1, SOCS3, SOCS2, CISH, IL18, IL6, TNF, TGFB1, TGFB2, TGFB3, VEGFA, VEGFB, VEGFC, VEGFD, PGF

Caption: Signalling and regulation of the JAK-STAT pathway. Black arrows indicate the signalling process. (1) Interferon (IFN), cytokines (CK), or growth hormone (GH) bind to receptors to form receptor–ligand complexes that activate receptors and further phosphorylate Janus kinase (JAK). (2) STAT proteins are activated and form homodimers or heterodimers. (3) STAT homodimers transfer to the nucleus. (4) STAT proteins act as part of a transcription factor complex, controlling the transcription of interleukin-6 (IL-6), interleukin-10 (IL-10), tumor necrosis factor (TNF), transforming growth factor-β (TGFβ), vascular endothelial growth factor (VEGF), and so on. (5) Exerting biological effects. Suppressor of cytokine signalling (SOCS)-1/2/3 and cytokine-inducible SH2 proteins (CIS) can negatively regulate the JAK-STAT pathway by inhibiting activation of GH–receptor–JAK complex. Protein inhibitor of activated STAT (PIAS) negatively regulates the activation of the STAT proteins. The SH domain in protein tyrosine phosphatases (PTPs) can bind to signalling molecules, activated receptors, and JAK to dephosphorylate the substrates. CREB-binding protein (CBP) and P300 are essential coactivators of one of the STAT proteins
Paper: A Narrative Review of STAT Proteins in Diabetic Retinopathy: From Mechanisms to Therapeutic Prospects. Libing Hong, et al. Ophthalmol Ther. 2022 Oct 8 ;11(6):2005-2026. PMC9547576, F3
Pathway figure: Narrative Review of STAT Proteins in Diabetic Retinopathy: From Mechanisms to Therapeutic Prospects
